Ligand: Klkb1
Organism: Mus musculus
Protein name: Plasma kallikrein

Receptors in cell-cell communication lists:
1. Epor (Erythropoietin receptor): listed by Cain 2020